Left side:
- a cytidine in rRNA: GENERIC:15836; reactive part CMP residue (CHEBI:82748)
- S-adenosyl-L-methionine [S-adenosyl-L-methionine zwitterion]: CHEBI:59789; formula C15H23N6O5S, charge 1; SMILES C[S+](CC[C@H]([NH3+])C(=O)[O-])C[C@H]1O[C@@H](n2cnc3c(N)ncnc32)[C@H](O)[C@@H]1O
Right side:
- a 5-methylcytidine in rRNA: GENERIC:15837; reactive part 5-methylcytidine 5'-phosphate residue (CHEBI:74483)
- S-adenosyl-L-homocysteine [S-adenosyl-L-homocysteine zwitterion]: CHEBI:57856; formula C14H20N6O5S, charge 0; SMILES Nc1ncnc2c1ncn2[C@@H]1O[C@H](CSCC[C@H]([NH3+])C(=O)[O-])[C@@H](O)[C@H]1O
- H(+) [hydron]: CHEBI:15378; formula H, charge 1; SMILES [H+]
Reaction SMILES (left to right): *O[C@H]1[C@@H](O)[C@H](N2C=CC(N)=NC2=O)O[C@@H]1COP(*)(=O)[O-].C[S+](CC[C@H]([NH3+])C(=O)[O-])C[C@H]1O[C@@H](N2C=NC3=C2N=CN=C3N)[C@H](O)[C@@H]1O>>*O[C@H]1[C@@H](O)[C@H](N2C=C(C)C(N)=NC2=O)O[C@@H]1COP(*)(=O)[O-].NC1=NC=NC2=C1N=CN2[C@@H]1O[C@H](CSCC[C@H]([NH3+])C(=O)[O-])[C@@H](O)[C@H]1O.[H+]
Status: approved, chemically balanced.

Enzymes curated in Swiss-Prot (8 proteins, 7 organisms):
- Arabidopsis thaliana (Mouse-ear cress): NOP2C, rRNA (cytosine-C(5))-methyltransferase NOP2C (Q84MA1; by similarity); NOP2B, 26S rRNA (cytosine-C(5))-methyltransferase NOP2B (Q8VYM6; experimental; PMID:26268215)
- Caenorhabditis elegans: nsun-4, 5-cytosine rRNA methyltransferase nsun-4 (Q95XR2; experimental; PMID:33283887)
- Homo sapiens (Human): NSUN4, 5-cytosine rRNA methyltransferase NSUN4 (Q96CB9; experimental; PMID:21531335, PMID:23022348)
- Bos taurus (Bovine): NSUN4, 5-cytosine rRNA methyltransferase NSUN4 (Q0V8R7; by similarity)
- Mus musculus (Mouse): Nsun4, 5-cytosine rRNA methyltransferase NSUN4 (Q9CZ57; by similarity)
- Xenopus laevis (African clawed frog): nsun4, 5-cytosine rRNA methyltransferase NSUN4 (Q5M7E3; by similarity)
- Xenopus tropicalis (Western clawed frog) (Silurana tropicalis): nsun4, 5-cytosine rRNA methyltransferase NSUN4 (Q66KI9; by similarity)

These participants make up RHEA:61484: a cytidine in rRNA + S-adenosyl-L-methionine = a 5-methylcytidine in rRNA + S-adenosyl-L-homocysteine + H(+)
Specific form of: a cytidine in RNA + S-adenosyl-L-methionine = a 5-methylcytidine in RNA + S-adenosyl-L-homocysteine + H(+) (RHEA:61460)
General form of 9 reaction(s):
- cytidine(967) in 16S rRNA + S-adenosyl-L-methionine = 5-methylcytidine(967) in 16S rRNA + S-adenosyl-L-homocysteine + H(+) (RHEA:42748)
- cytidine(1407) in 16S rRNA + S-adenosyl-L-methionine = 5-methylcytidine(1407) in 16S rRNA + S-adenosyl-L-homocysteine + H(+) (RHEA:42756)
- cytidine(1962) in 23S rRNA + S-adenosyl-L-methionine = 5-methylcytidine(1962) in 23S rRNA + S-adenosyl-L-homocysteine + H(+) (RHEA:42912)
- cytidine(1400) in 16S rRNA + S-adenosyl-L-methionine = 5-methylcytidine(1400) in 16S rRNA + S-adenosyl-L-homocysteine + H(+) (RHEA:47732)
- cytidine(1404) in 16S rRNA + S-adenosyl-L-methionine = 5-methylcytidine(1404) in 16S rRNA + S-adenosyl-L-homocysteine + H(+) (RHEA:47736)
- a cytidine in 25S rRNA + S-adenosyl-L-methionine = a 5-methylcytidine in 25S rRNA + S-adenosyl-L-homocysteine + H(+) (RHEA:47780)
- a cytidine in 28S rRNA + S-adenosyl-L-methionine = a 5-methylcytidine in 28S rRNA + S-adenosyl-L-homocysteine + H(+) (RHEA:47788)
- cytidine(2499) in 23S rRNA + S-adenosyl-L-methionine = 5-methylcytidine(2499) in 23S rRNA + S-adenosyl-L-homocysteine + H(+) (RHEA:62012)
- a cytidine in 26S rRNA + S-adenosyl-L-methionine = a 5-methylcytidine in 26S rRNA + S-adenosyl-L-homocysteine + H(+) (RHEA:66588)
